Organism: Nitratiruptor sp. (strain SB155-2)

Sub-pathway: dimethylallyl diphosphate from (2E)-4-hydroxy-3-methylbutenyl diphosphate
Step 1 of 1: 4-hydroxy-3-methylbut-2-enyl diphosphate reductase, gene ispH (NIS_0662), UniProt A6Q2R7, EC 1.17.7.4
  isopentenyl diphosphate + 2 oxidized [2Fe-2S]-[ferredoxin] + H2O = (2E)-4-hydroxy-3-methylbut-2-enyl diphosphate + 2 reduced [2Fe-2S]-[ferredoxin] + 2 H(+) [RHEA:24488]
  dimethylallyl diphosphate + 2 oxidized [2Fe-2S]-[ferredoxin] + H2O = (2E)-4-hydroxy-3-methylbut-2-enyl diphosphate + 2 reduced [2Fe-2S]-[ferredoxin] + 2 H(+) [RHEA:24825]
  Cofactors: [4Fe-4S] cluster
  Evidence for the pathway: by sequence model

Pathway: dimethylallyl diphosphate biosynthesis (isoprenoid biosynthesis) in Nitratiruptor sp. (strain SB155-2).
